TRNA-queuosine biosynthesis in Lactiplantibacillus plantarum (strain ATCC BAA-793 / NCIMB 8826 / WCFS1) (Lactobacillus plantarum)

Class: tRNA modification

Member: S-adenosylmethionine:tRNA ribosyltransferase-isomerase, gene queA (lp_2285), UniProt Q88V04, EC 2.4.99.17
  7-aminomethyl-7-carbaguanosine(34) in tRNA + S-adenosyl-L-methionine = epoxyqueuosine(34) in tRNA + adenine + L-methionine + 2 H(+) [RHEA:32155]
  Location: Cytoplasm
  Evidence for the pathway: by sequence model
Member: Queuine tRNA-ribosyltransferase, gene tgt (lp_2282), UniProt Q88V05, EC 2.4.2.29
  7-aminomethyl-7-carbaguanine + guanosine(34) in tRNA = 7-aminomethyl-7-carbaguanosine(34) in tRNA + guanine [RHEA:24104]
  Cofactors: Zn(2+)
  Function: Catalyzes the base-exchange of a guanine (G) residue with the queuine precursor 7-aminomethyl-7-deazaguanine (PreQ1) at position 34 (anticodon wobble position) in tRNAs with GU(N) anticodons (tRNA-Asp, -Asn, -His and -Tyr). Catalysis occurs through a double-displacement mechanism. The nucleophile active site attacks the C1' of nucleotide 34 to detach the guanine base from the RNA, forming a covalent enzyme-RNA intermediate. The proton acceptor active site deprotonates the incoming PreQ1, allowing a nucleophilic attack on the C1' of the ribose to form the product. After dissociation, two additional enzymatic reactions on the tRNA convert PreQ1 to queuine (Q), resulting in the hypermodified nucleoside queuosine (7-(((4,5-cis-dihydroxy-2-cyclopenten-1-yl)amino)methyl)-7-deazaguanosine).
  Evidence for the pathway: by sequence model
